Fluvoxamine maleate (JP19/USP)
KEGG drug D00824
Also called: Luvox (TN)

## Properties
Formula: C15H21F3N2O2. C4H4O4
Exact mass: 434.1665
Mol weight: 434.41

## Efficacy
Antidepressant, Selective serotonin reuptake inhibitor (SSRI)

## Diseases
Obsessive compulsive disorder

## Targets
SLC6A4 (HTT)

## Pathways of the targets
Serotonergic synapse (hsa04726)

## Metabolism
Enzyme: CYP2D6

## Interactions
CYP inhibition: CYP1A2, CYP2C19; CYP2C9, CYP2D6, CYP3A4

## Class
Neuropsychiatric agent
DG01659  Selective serotonin reuptake inhibitor (SSRI)
Metabolizing enzyme substrate
DG01644  CYP2D6 substrate
Metabolizing enzyme inhibitor
DG01634  CYP1A2 inhibitor
DG01643  CYP2C9 inhibitor
DG01933  CYP2C19 inhibitor
DG01645  CYP2D6 inhibitor
DG02852  CYP3A/CYP3A4 inhibitor
DG01522  CYP3A4 inhibitor

## Products
FLUVOXAMINE MALEATE (A-S Medication Solutions), FLUVOXAMINE MALEATE (A-S Medication Solutions), FLUVOXAMINE MALEATE (ANI Pharmaceuticals), FLUVOXAMINE MALEATE (Actavis Pharma), FLUVOXAMINE MALEATE (Ajanta Pharma USA), FLUVOXAMINE MALEATE (Apotex Corp), FLUVOXAMINE MALEATE (AvKARE), FLUVOXAMINE MALEATE (Bionpharma), FLUVOXAMINE MALEATE (Bionpharma), FLUVOXAMINE MALEATE (Bionpharma), FLUVOXAMINE MALEATE (Bryant Ranch Prepack), FLUVOXAMINE MALEATE (Bryant Ranch Prepack), FLUVOXAMINE MALEATE (Bryant Ranch Prepack), FLUVOXAMINE MALEATE (Camber Pharmaceuticals), FLUVOXAMINE MALEATE (Chartwell RX), FLUVOXAMINE MALEATE (Endo USA), FLUVOXAMINE MALEATE (PD-Rx Pharmaceuticals), FLUVOXAMINE MALEATE (Preferred Pharmaceuticals), FLUVOXAMINE MALEATE (Preferred Pharmaceuticals), FLUVOXAMINE MALEATE (Preferred Pharmaceuticals), FLUVOXAMINE MALEATE (REMEDYREPACK), FLUVOXAMINE MALEATE (REMEDYREPACK), FLUVOXAMINE MALEATE (Upsher-Smith Laboratories)

## Classification
Anatomical Therapeutic Chemical (ATC) classification > N NERVOUS SYSTEM > N06 PSYCHOANALEPTICS > N06A ANTIDEPRESSANTS > N06AB Selective serotonin reuptake inhibitors > N06AB08 Fluvoxamine
USP drug classification > Antidepressants > SSRIs/SNRIs (Selective Serotonin Reuptake Inhibitors/Serotonin and Norepinephrine Reuptake Inhibitors) > Fluvoxamine
Therapeutic category of drugs in Japan > 1  Agents affecting nervous system and sensory organs > 11  Agents affecting central nervous system > 117  Psychotropics > 1179  Others
Drug groups > Neuropsychiatric agent > DG01659  Selective serotonin reuptake inhibitor (SSRI) > DG00946  Fluvoxamine
Drug groups > Metabolizing enzyme substrate > DG01644  CYP2D6 substrate > DG00946  Fluvoxamine
Drug groups > Metabolizing enzyme inhibitor > DG01634  CYP1A2 inhibitor > DG00946  Fluvoxamine
Drug groups > Metabolizing enzyme inhibitor > DG01643  CYP2C9 inhibitor > DG00946  Fluvoxamine
Drug groups > Metabolizing enzyme inhibitor > DG01933  CYP2C19 inhibitor > DG00946  Fluvoxamine
Drug groups > Metabolizing enzyme inhibitor > DG01645  CYP2D6 inhibitor > DG00946  Fluvoxamine
Drug groups > Metabolizing enzyme inhibitor > DG02852  CYP3A/CYP3A4 inhibitor > DG01522  CYP3A4 inhibitor > DG00946  Fluvoxamine
Drug classes > Neuropsychiatric agent > DG01659  Selective serotonin reuptake inhibitor (SSRI)
Target-based classification of drugs > Transporters > Solute carrier family > SLC6 > SLC6A4 (HTT)
Drugs listed in the Japanese Pharmacopoeia > Chemicals
Drug metabolizing enzymes and transporters [br08309.html] > Drug metabolizing enzymes
Pharmacogenomic biomarkers [br08341.html] > Polymorphisms and mutations affecting drug response

## Comment
Therapeutic category: 1179
ATC code: N06AB08
Chemical structure group: DG00946
Product (DG00946): D00824<JP/US>

## Cross-references
CAS: 61718-82-9
PubChem: 7847889
ChEBI: 5139
LigandBox: D00824
NIKKAJI: J529.785K
